Type: chemical
Organism: Homo sapiens

Targets:
[this chemical] down-regulates PDPK1 by chemical inhibition. PMID 21715304

Regulator: PHT-427
Identifier: CID:44240850